Organism: Homo sapiens
Source: OmniPath curated transcription factor targets

Targets, with the resources that list them (312):
- AATF: ENCODE-proximal
- ADCYAP1: ENCODE-proximal
- ALX3 (ALX homeobox 3): ENCODE-proximal
- ALX4: ENCODE-proximal
- ANKRD30BL: ENCODE-proximal
- ARHGEF7: ENCODE-distal
- ARX: ENCODE-proximal
- ASCL1: ENCODE-proximal
- BAGE: ENCODE-proximal
- BAGE2: ENCODE-proximal
- BAGE3: ENCODE-proximal
- BAGE4: ENCODE-proximal
- BAGE5: ENCODE-proximal
- BARHL1: ENCODE-proximal
- BARHL2: ENCODE-proximal
- BARX1: ENCODE-proximal
- BHLHE23: ENCODE-proximal
- BHLHE41: ENCODE-proximal
- BRINP2: ENCODE-proximal
- BUB3: ENCODE-proximal
- CATSPERZ: ENCODE-proximal
- CBX8: ENCODE-proximal
- CCDC140: ENCODE-proximal
- CCNO (cyclin O): ENCODE-proximal
- CDH15: ENCODE-distal
- CDKN2A: ENCODE-proximal
- CDKN2A-AS1: ENCODE-proximal
- CDKN2C: ENCODE-proximal
- CDX2: ENCODE-proximal
- CHAT: ENCODE-proximal
- COL2A1 (collagen type II alpha 1 chain): ENCODE-proximal
- COMP: ENCODE-proximal
- CRLF1: ENCODE-proximal
- CROCCP2: ENCODE-proximal
- CRYBA2: ENCODE-proximal
- CYP26A1: ENCODE-proximal
- CYP26C1: ENCODE-proximal
- DBX1: ENCODE-proximal
- DLX1: ENCODE-proximal
- DLX2: ENCODE-proximal
- DLX4: ENCODE-proximal
- DLX5: ENCODE-proximal
- DLX6 (distal-less homeobox 6): ENCODE-proximal
- DMRT3: ENCODE-proximal
- DMRTA2: ENCODE-proximal
- DMTN: ENCODE-proximal
- DUOX2: ENCODE-proximal
- DUOXA2: ENCODE-proximal
- DUSP4: ENCODE-proximal
- EBF2: ENCODE-proximal
- EBF3 (EBF transcription factor 3): ENCODE-proximal
- EGR3: ENCODE-proximal
- ELAVL2: ENCODE-proximal
- EMX1: ENCODE-proximal
- EMX2: ENCODE-proximal
- EN1: ENCODE-proximal
- EN2: ENCODE-proximal
- EOMES: ENCODE-proximal
- ESRRG: ENCODE-proximal
- ESX1: ENCODE-proximal
- EVX1: ENCODE-proximal
- EVX2 (even-skipped homeobox 2): ENCODE-proximal
- FANK1: ENCODE-proximal
- FBXL8: ENCODE-proximal
- FEV: ENCODE-proximal
- FEZF1: ENCODE-proximal
- FEZF2 (FEZ family zinc finger 2): ENCODE-proximal
- FLI1: ENCODE-proximal
- FOXA1: ENCODE-proximal
- FOXA2: ENCODE-proximal
- FOXB1: ENCODE-proximal
- FOXB2: ENCODE-proximal
- FOXC1: ENCODE-proximal
- FOXC2: ENCODE-proximal
- FOXD2: ENCODE-proximal
- FOXD3: ENCODE-proximal
- FOXD4L1: ENCODE-proximal
- FOXE1: ENCODE-proximal
- FOXF1: ENCODE-proximal
- FOXF2: ENCODE-proximal
- FOXG1: ENCODE-proximal
- FOXJ1: ENCODE-proximal
- FOXL1 (forkhead box L1): ENCODE-proximal
- FOXL2: ENCODE-proximal
- FOXL2NB: ENCODE-proximal
- FRG2C: ENCODE-proximal
- GAD2: ENCODE-proximal
- GATA2: ENCODE-proximal
- GATA3: ENCODE-proximal
- GATA4: ENCODE-proximal
- GATA6: ENCODE-proximal
- GBX2 (gastrulation brain homeobox 2): ENCODE-proximal
- GDF6: ENCODE-proximal
- GDF7: ENCODE-proximal
- GFI1: ENCODE-proximal
- GNAS: ENCODE-proximal
- GP1BB: ENCODE-proximal
- GRIK3: ENCODE-proximal
- GSC: ENCODE-proximal
- GSX1: ENCODE-proximal
- GSX2: ENCODE-proximal
- HAND1: ENCODE-proximal
- HAND2: ENCODE-proximal
- HELT: ENCODE-proximal
- HLX: ENCODE-proximal
- HMX1: ENCODE-proximal
- HMX2: ENCODE-proximal
- HMX3: ENCODE-proximal
- HNF1B: ENCODE-proximal
- HOXA1: ENCODE-proximal
- HOXA10: ENCODE-proximal
- HOXA11 (homeobox A11): ENCODE-proximal
- HOXA13: ENCODE-proximal
- HOXA2: ENCODE-proximal
- HOXA3: ENCODE-proximal
- HOXA4: ENCODE-proximal
- HOXA5 (homeobox A5): ENCODE-proximal
- HOXA6 (homeobox A6): ENCODE-proximal
- HOXA7: ENCODE-proximal
- HOXA9: ENCODE-proximal, TRRUST; PMID 15225548
- HOXB13: ENCODE-proximal
- HOXB2 (homeobox B2): ENCODE-proximal
- HOXB3: ENCODE-proximal
- HOXB4: ENCODE-proximal
- HOXB5: ENCODE-proximal
- HOXB6: ENCODE-proximal
- HOXB7: ENCODE-proximal
- HOXB8: ENCODE-proximal
- HOXB9: ENCODE-proximal
- HOXC10: ENCODE-proximal
- HOXC11: ENCODE-proximal
- HOXC12: ENCODE-proximal
- HOXC13: ENCODE-proximal
- HOXC4: ENCODE-proximal
- HOXC5: ENCODE-proximal
- HOXC6: ENCODE-proximal
- HOXC8: ENCODE-proximal
- HOXC9: ENCODE-proximal
- HOXD1: ENCODE-proximal
- HOXD10: ENCODE-proximal
- HOXD11: ENCODE-proximal
- HOXD12: ENCODE-proximal
- HOXD13: ENCODE-proximal
- HOXD3: ENCODE-proximal
- HOXD4: ENCODE-proximal
- HOXD8: ENCODE-proximal
- HOXD9: ENCODE-proximal
- HPCAL4: ENCODE-proximal
- HSF4: ENCODE-proximal
- IGF2: ENCODE-proximal, TRRUST; PMID 23962719
- IGF2-AS: ENCODE-proximal
- INHBB: ENCODE-proximal
- IRX1: ENCODE-proximal
- IRX3: ENCODE-proximal
- IRX4: ENCODE-proximal
- IRX5: ENCODE-proximal
- ISL2: ENCODE-proximal
- ISLR2 (immunoglobulin superfamily containing leucine rich repeat 2): ENCODE-proximal
- ITPKA: ENCODE-proximal
- KCNA1: ENCODE-proximal
- KCNK4: ENCODE-proximal
- LBX1: ENCODE-proximal
- LBX2: ENCODE-proximal
- LHX1 (LIM homeobox 1): ENCODE-proximal
- LHX2: ENCODE-proximal
- LHX3: ENCODE-proximal
- LHX4: ENCODE-proximal
- LHX5: ENCODE-proximal
- LHX6: ENCODE-proximal
- LHX8: ENCODE-proximal
- LHX9: ENCODE-proximal
- LINC02875: ENCODE-proximal
- LMX1A: ENCODE-proximal
- LMX1B: ENCODE-proximal
- LNPK: ENCODE-distal
- MAFB: ENCODE-proximal
- MAPT: ENCODE-proximal
- MECOM: ENCODE-proximal
- MIR9-1HG: ENCODE-proximal
- MNX1: ENCODE-proximal
- MSX1: ENCODE-proximal
- MSX2 (msh homeobox 2): ENCODE-proximal
- MT1A: ENCODE-proximal
- MT1DP: ENCODE-proximal
- MT1E: ENCODE-proximal
- MT1M: ENCODE-proximal
- NBPF1: ENCODE-proximal
- NEUROD1: ENCODE-proximal
- NEUROD2: ENCODE-proximal
- NEUROG2: ENCODE-proximal
- NEUROG3: ENCODE-proximal
- NFIC: ENCODE-proximal
- NFIX: ENCODE-proximal
- NKX2-1: ENCODE-proximal
- NKX2-2: ENCODE-proximal
- NKX2-3: ENCODE-proximal
- NKX2-5: ENCODE-proximal
- NKX2-6: ENCODE-proximal
- NKX2-8: ENCODE-proximal
- NKX3-2: ENCODE-proximal
- NKX6-1: ENCODE-proximal
- NOL3: ENCODE-proximal
- NPTX1: ENCODE-proximal
- NR2E1 (nuclear receptor subfamily 2 group E member 1): ENCODE-proximal
- NR2F1: ENCODE-proximal
- NR2F2: ENCODE-proximal
- NRN1: ENCODE-proximal
- NT5C1A: ENCODE-proximal
- NXPH1 (neurexophilin 1): ENCODE-proximal
- OAS2: ENCODE-distal
- OLIG1: ENCODE-proximal
- OLIG2: ENCODE-proximal
- OLIG3: ENCODE-proximal
- ONECUT1: ENCODE-proximal
- ONECUT2: ENCODE-proximal
- ONECUT3: ENCODE-proximal
- OSR1: ENCODE-proximal
- OSR2: ENCODE-proximal
- OTP: ENCODE-proximal
- OTX1: ENCODE-proximal
- PAX1: ENCODE-proximal
- PAX2: ENCODE-proximal
- PAX3: ENCODE-proximal
- PAX5: ENCODE-proximal
- PAX6: ENCODE-proximal
- PAX7: ENCODE-proximal
- PAX8: ENCODE-proximal
- PAX9: ENCODE-proximal
- PCGF1: ENCODE-proximal
- PDE4DIP: ENCODE-proximal
- PDX1: ENCODE-proximal
- PHOX2B: ENCODE-proximal
- PITX1: ENCODE-proximal
- PITX2: ENCODE-proximal
- POU3F2: ENCODE-proximal
- POU3F3: ENCODE-proximal
- POU4F1 (POU class 4 homeobox 1): ENCODE-proximal
- POU4F3: ENCODE-proximal
- PRAC1 (PRAC1 small nuclear protein): ENCODE-proximal
- PRAC2: ENCODE-proximal
- PRDM12: ENCODE-proximal
- PRDM13: ENCODE-proximal
- PRDM6 (PR/SET domain 6): ENCODE-proximal
- PRDM8: ENCODE-proximal
- PRMT8: ENCODE-proximal
- PRRX1: ENCODE-proximal
- PTF1A: ENCODE-proximal
- PTHLH: ENCODE-proximal
- RFX4: ENCODE-proximal
- RNF220: ENCODE-proximal
- RSPO1: ENCODE-proximal
- RSRC1: ENCODE-proximal
- SAMD11: ENCODE-proximal
- SATB2: ENCODE-proximal
- SFTA3 (surfactant associated 3): ENCODE-proximal
- SHH: ENCODE-proximal
- SHOX: ENCODE-proximal
- SHOX2: ENCODE-proximal
- SIM1: ENCODE-proximal
- SIM2: ENCODE-proximal
- SIX1: ENCODE-proximal
- SIX2: ENCODE-proximal
- SIX3: ENCODE-proximal
- SIX6 (SIX homeobox 6): ENCODE-proximal
- SKOR1: ENCODE-proximal
- SLC18A3: ENCODE-proximal
- SLC26A10P: ENCODE-proximal
- SLC32A1 (solute carrier family 32 member 1): ENCODE-proximal
- SNAI2: TRRUST; PMID 23836662
- SOX1: ENCODE-proximal
- SOX14 (SRY-box transcription factor 14): ENCODE-proximal
- SOX17: ENCODE-proximal
- SP9: ENCODE-proximal
- STC2: ENCODE-distal
- SYT15: ENCODE-proximal
- TAL1: ENCODE-proximal
- TBR1: ENCODE-proximal
- TBX1: ENCODE-proximal
- TBX15: ENCODE-proximal
- TBX2: ENCODE-proximal
- TBX20: ENCODE-proximal
- TBX3: ENCODE-proximal
- TBX4: ENCODE-proximal
- TBX5: ENCODE-distal, ENCODE-proximal
- TFAP2A: ENCODE-proximal
- TLX1: ENCODE-proximal
- TLX1NB: ENCODE-proximal
- TLX3: ENCODE-proximal
- TMEM59L: ENCODE-proximal
- TNRC18: ENCODE-proximal
- TRADD: ENCODE-proximal
- TSPEAR: ENCODE-proximal
- TWIST1: TRRUST; PMID 23836662
- UNCX: ENCODE-proximal
- VAX1: ENCODE-proximal
- VAX2: ENCODE-proximal
- VSIG2: ENCODE-proximal
- VSX2: ENCODE-proximal
- VWA5B2: ENCODE-proximal
- WNT1: ENCODE-proximal
- WNT10A: ENCODE-proximal
- WNT10B: ENCODE-proximal
- WNT7B: ENCODE-proximal
- WT1: ENCODE-proximal
- WT1-AS: ENCODE-proximal
- ZFHX3: ENCODE-proximal
- ZIC1: ENCODE-proximal
- ZIC4: ENCODE-proximal
- ZNF503: ENCODE-proximal
- ZNF503-AS2: ENCODE-proximal
- ZNF595: ENCODE-proximal
- ZNF718: ENCODE-proximal

Transcription factor: SUZ12 (SUZ12 polycomb repressive complex 2 subunit)
